Pathway figure: Association of LRP1B with the Hedgehog signaling pathway in CRC
Paper: Molecular characteristics and cancer immunity of LRP1B and its relationship with the Hedgehog signaling pathway in colorectal cancer. Yuan Liu, et al. Front Immunol. 2025;16(NA). PMC11959038, F7
Automatic matches of the figure's words to Homo sapiens gene names (unchecked): SHH, LRP1B, PTCH1, PTCH2, SMO, SUFU, CHEK2, GLI1, E2F1, CCND1, CCNB1, CDK1, CDK2, GLI3, GLI2

Caption: Association of LRP1B with the Hedgehog signaling pathway in CRC. (A) Western blot analysis of SHH, PTCH1, PTCH2, SMO, SUFU, GLI1, CHEK2, E2F1, Cyclin D1, Cyclin B1, p53, CDK1, CDK2, p21, BCL-2, and β-actin in LS180 and HCT116 cells with or without knockdown. (B) Potential mechanism of LRP1B in the suppression of CRC
